TYMS homodimer
Homo sapiens, CORUM

Thymidylate synthase catalyzes the reductive methylation of 2’-deoxyuridine 5’-monophosphate (dUMP) to thymidine 5’-monophosphate (dTMP), using the co-substrate, 5,10-methylenetetrahydrofolate as a 1-carbon donor and reductant.

Synonyms: Thymidylate synthase homodimer
Functions: thymidylate synthase activity
Disease: Thymidylate synthase is a major target in the chemotherapy of colorectal cancer and some other neoplasms.
Drugs: Using enzyme activity experiments with thymidylate synthase from Lactobacillus casei, it was shown that fluorouracil inhibits the activity of thymidylate synthase (PMID: 4203910). Capecitabine and floxuridine are prodrugs of 5-fluorouracil (PMIDs: 10631692; 18652477). PMID: 9762351). Using enzyme activity experiments with human thymidylate synthase, it was shown that pemetrexed (LY-231514) inhibits the activity of thymidylate synthase (PMID: 9762351).
Cell line: in vitro
Purification: x-ray crystallography
Reference: PMID 11278511

Subunits (1):
- TYMS (thymidylate synthetase): Thymidylate synthase; 2 copies
